MNXR195254: reaction in the MetaNetX namespace

Reaction: nitrite + 2 Reduced acceptor + Protein dithiol = Protein disulfide + NH4(+) + 2 Acceptor + 2 H2O
Not balanced or not checked.
Compounds:
- nitrite (MNXM107; chebi:16301), NO2, charge -1, SMILES O=N[O-]
- Reduced acceptor (MNXM1102420; sabiorkM:3063)
- Protein dithiol (MNXM1137647; sabiorkM:6135), C7H11N3O3S2*2, charge 0, SMILES [*]NC(=O)C(CS)NC(=O)C(CS)NC([*])=O
- Protein disulfide (MNXM1137649; sabiorkM:6272), C7H9N3O3S2*2, charge 0, SMILES [*]NC(=O)C1CSSCC(NC([*])=O)C(=O)N1
- NH4(+) (MNXM729302; chebi:28938), H4N, charge 1, SMILES [H][N+]([H])([H])[H]
- Acceptor (MNXM8975; keggC:C00028)
- H2O (WATER; mnx:WATER), H2O, charge 0, SMILES [H]O[H]
EC numbers: 1.8.99

The same reaction in each source database:
- SABIO-RK 15884: 2 H+ + Nitrite + 2 Reduced acceptor + Protein dithiol = 2 H2O + NH4+ + 2 Acceptor + Protein disulfide
